Candidate Mus musculus genes, from OCR of the figure and alias matching: Foxp3, Cd28, Cd4, Cd40, Icam1, Apc

Caption: Activation of effector and regulatory T cells by antigen presenting cells. Key surface molecules in activation of (A) T effector cells and (B) T regulatory cells (Tregs). The key molecules required for both cells are similar. The T cell receptor complex includes CD3, CD2, CD4 or CD8, LFA1, and CD45R, and activation of T cell receptor (TCR) by antigen results in Signal 1 for T effector cells and Tregs. In effector T cell–lineage T cells, CD28 on the T cells is activated by B7.1 and B7.2 on antigen-presenting cells (APCs) and generates Signal 2, which combined with Signal 1, initiates effector T-cell activation. The activation of effector T cells is augmented by CD40L binding to CD40 and cytokines, such as IL-2 and IL-12, for generation of Th1 cells. With Tregs, CTLA4 binds to B7.1 and B7.2 and limits activation through CD28. Thus, the effector T cells Signal 2 pathway is not required for Treg activation. The second signal for Treg activation is generated by IL-2 binding to the IL-2 receptor, which includes CD25.
Paper: T Cells: Soldiers and Spies—The Surveillance and Control of Effector T Cells by Regulatory T Cells. Bruce M. Hall. Clin J Am Soc Nephrol. 2015 Nov 6;10(11):2050-2064. PMC4633791, F1
Pathway figure: Activation of effector and regulatory T cells by antigen presenting cells
